MNXR163932: bacteriochlorophyllide c C-7(1)-hydroxylase

Reaction: 2 5'-deoxyadenosine + 12-ethyl-71-hydroxy-8-propylbacteriochlorophyllide c + 2 L-methionine = 2 S-adenosyl-L-methionine + 12-ethyl-8-propylbacteriochlorophyllide c + H2O
Not balanced or not checked.
Compounds:
- 5'-deoxyadenosine (MNXM1103313; chebi:17319), C10H13N5O3, charge 0, SMILES C[C@H]1O[C@@H](N2C=NC3=C2N=CN=C3N)[C@H](O)[C@@H]1O
- 12-ethyl-71-hydroxy-8-propylbacteriochlorophyllide c (MNXM163641; metacycM:CPD-18877), C36H38MgN4O5, charge -2, SMILES CCCC1=C(CO)C2=CC3=C(C(C)O)C(C)=C4C(C)=C5[C@@H](C)[C@H](CCC(=O)[O-])C6=N5~[Mg]5(N7C(=CC1=N2~5)C(CC)=C1C(=O)[CH-]C6=C17)N34
- L-methionine (MNXM738804; chebi:57844), C5H11NO2S, charge 0, SMILES CSCC[C@H]([NH3+])C(=O)[O-]
- S-adenosyl-L-methionine (MNXM1363767; chebi:59789), C15H23N6O5S, charge 1, SMILES C[S+](CC[C@H]([NH3+])C(=O)[O-])C[C@H]1O[C@@H](N2C=NC3=C2N=CN=C3N)[C@H](O)[C@@H]1O
- 12-ethyl-8-propylbacteriochlorophyllide c (MNXM163643; metacycM:CPD-18861), C36H38MgN4O4, charge -2, SMILES CCCC1=C(C)C2=CC3=C([C@@H](C)O)C(C)=C4C(C)=C5[C@@H](C)[C@H](CCC(=O)[O-])C6=N5~[Mg]5(N7C(=CC1=N2~5)C(CC)=C1C(=O)[CH-]C6=C17)N34
- H2O (WATER; mnx:WATER), H2O, charge 0, SMILES [H]O[H]
EC numbers: 1.17.98.2 (bacteriochlorophyllide c C-7(1)-hydroxylase)

The same reaction in each source database:
- MetaCyc RXN-18421: 2 S-adenosyl-L-methionine + 12-ethyl-8-propylbacteriochlorophyllide c + H2O => 12-ethyl-8-propylbacteriochlorophyllide e + 2 5'-deoxyadenosine + 2 L-methionine + 2 H+
